DDX10: innate immunity interactions
Curated in InnateDB. Organism: Homo sapiens.

EGR1 interacts with DDX10 (physical association; DDX10 dna). chromatin immunoprecipitation array, monocyte, peripheral blood, PMID 19374776